Pathway: L-methionine biosynthesis via de novo pathway
Organism: Ilyobacter polytropus (strain ATCC 51220 / DSM 2926 / LMG 16218 / CuHBu1)

Class: Amino-acid biosynthesis

Sub-pathway: O-acetyl-L-homoserine from L-homoserine
Step 1 of 1: Homoserine O-acetyltransferase 1, gene metAA1 (Ilyop_1147), UniProt E3H7X6, EC 2.3.1.31
  L-homoserine + acetyl-CoA = O-acetyl-L-homoserine + CoA [RHEA:13701] PMID:28581482
  Location: Cytoplasm
  Function: Transfers an acetyl group from acetyl-CoA to L-homoserine, forming acetyl-L-homoserine.
  Evidence for the pathway: by sequence model
Step 1 of 1: Homoserine O-acetyltransferase 2, gene metAA2 (Ilyop_2425), UniProt E3HDJ8, EC 2.3.1.31
  L-homoserine + acetyl-CoA = O-acetyl-L-homoserine + CoA [RHEA:13701] PMID:28581482
  Location: Cytoplasm
  Function: Transfers an acetyl group from acetyl-CoA to L-homoserine, forming acetyl-L-homoserine.
  Evidence for the pathway: by sequence model
